MNXR168706: reaction in the MetaNetX namespace

Reaction: N-octanoyl-1-hexadecanoyl-2-(9Z,12Z-octadecadienoyl)-sn-glycero-3-phosphoethanolamine (MNXM146806) + H2O (WATER) = N-octanoyl ethanolamine (MNXM147206) + H(+) (MNXM1) + 1-hexadecanoyl-2-(9Z,12Z-octadecadienoyl)-sn-glycero-3-phosphate (MNXM66477)
Mass and charge balanced.
Compounds:
- N-octanoyl-1-hexadecanoyl-2-(9Z,12Z-octadecadienoyl)-sn-glycero-3-phosphoethanolamine (MNXM146806; chebi:85296), C47H87NO9P, charge -1, SMILES CCCCC/C=C\C/C=C\CCCCCCCC(=O)O[C@H](COC(=O)CCCCCCCCCCCCCCC)COP(=O)([O-])OCCNC(=O)CCCCCCC
- H2O (WATER; mnx:WATER), H2O, charge 0, SMILES [H]O[H]
- N-octanoyl ethanolamine (MNXM147206; chebi:85302), C10H21NO2, charge 0, SMILES CCCCCCCC(=O)NCCO
- H(+) (MNXM1; mnx:PROTON), H, charge 1, SMILES [H+]
- 1-hexadecanoyl-2-(9Z,12Z-octadecadienoyl)-sn-glycero-3-phosphate (MNXM66477; chebi:72860), C37H67O8P, charge -2, SMILES CCCCC/C=C\C/C=C\CCCCCCCC(=O)O[C@H](COC(=O)CCCCCCCCCCCCCCC)COP(=O)([O-])[O-]

The same reaction in each source database:
- Rhea 45612: N-octanoyl-1-hexadecanoyl-2-(9Z,12Z-octadecadienoyl)-sn-glycero-3-phosphoethanolamine + H2O = N-octanoyl ethanolamine + 1-hexadecanoyl-2-(9Z,12Z-octadecadienoyl)-sn-glycero-3-phosphate + H(+)
